Organism: Mycobacterium bovis (strain BCG / Tokyo 172 / ATCC 35737 / TMC 1019)

Member: Mycobacterial beta-ketoacyl-[acyl-carrier-protein] synthase III, gene fabH (JTY_0547), UniProt C1AKL3, EC 2.3.1.301
  dodecanoyl-CoA + malonyl-[ACP] + H(+) => 3-oxotetradecanoyl-[ACP] + CO2 + CoA [RHEA:43640]
  Location: Cytoplasm
  Function: Catalyzes the condensation reaction of fatty acid synthesis by the addition to an acyl acceptor of two carbons from malonyl-ACP. Catalyzes the first condensation reaction which initiates fatty acid synthesis and may therefore play a role in governing the total rate of fatty acid production. Possesses both acetoacetyl-ACP synthase and acetyl transacylase activities. Its substrate specificity determines the biosynthesis of branched-chain and/or straight-chain of fatty acids.
  Evidence for the pathway: by sequence model

Pathway: fatty acid biosynthesis (lipid metabolism) in Mycobacterium bovis (strain BCG / Tokyo 172 / ATCC 35737 / TMC 1019).
